# Hydrogenase-2 operon protein hybA (hybA, b2996, UniProt P0AAJ8)

Organism: Escherichia coli K-12 MG1655
Location: Periplasm
General function: Involved in electron carrier activity
Specific function: Participates in the periplasmic electron-transferring activity of hydrogenase 2 during its catalytic turnover

## Reactions
2 Hydrogen ion + Hydrogen (gas) + Menaquinone 8 => Menaquinol 8 + 2 Hydrogen ion

## Metabolites
2-Demethylmenaquinol 8; 2-Demethylmenaquinone 8; Hydrogen (gas); Hydrogen ion; Menaquinol 8; Ubiquinol-8; Ubiquinone-8

## Gene Ontology
Function: binding; electron carrier activity; iron-sulfur cluster binding; metal cluster binding

## References
PMID 9278503, PMID 16738553, PMID 8021226, PMID 17218314